Reaction: L Phosphinothricin [side 1] = L Phosphinothricin [side 2]
Mass and charge balanced. Transport between compartments.
Compounds:
- L Phosphinothricin (MNXM1094027; biggM:pptrn)

The same reaction in each source database:
- BiGG: L Phosphinothricin [model boundary] = L Phosphinothricin [extracellular]
- BiGG: L Phosphinothricin [periplasm] = L Phosphinothricin [extracellular]
- BiGG: L Phosphinothricin [cytosol] = L Phosphinothricin [periplasm]

Names: L Phosphinothricin exchange; L Phosphinothricin transport periplasm; L Phosphinothricin transport citoplasm

Source identifiers: BiGG EX_pptrn_e, BiGG PPTRNtex, BiGG PPTRNtpp
MetaNetX MNXR157056
